FCAR
Organism: Homo sapiens
Protein name: Immunoglobulin alpha Fc receptor

Receptors in cell-cell communication lists:
CD33 (Myeloid cell surface antigen CD33): listed by Cellinker (via LIANA), NicheNet v2
SIGLEC10 (Sialic acid-binding Ig-like lectin 10): listed by Cellinker (via LIANA), NicheNet v2
SIGLEC14 (Sialic acid-binding Ig-like lectin 14): listed by Cellinker (via LIANA), NicheNet v2
SIGLEC6 (Sialic acid-binding Ig-like lectin 6): listed by Cellinker (via LIANA), NicheNet v2
TNFRSF14 (Tumor necrosis factor receptor superfamily member 14): listed by Cellinker (via LIANA), NicheNet v2
VSIG8 (V-set and immunoglobulin domain-containing protein 8): listed by Cellinker (via LIANA), NicheNet v2
PDCD1LG2 (Programmed cell death 1 ligand 2): listed by Cellinker (via LIANA)